PVRIG2P (Homo sapiens): relations recorded in Comparative Toxicogenomics Database

PVRIG2P is affected by 2,2',5,5'-tetrachlorobiphenyl [PMID 36804509].